CTP biosynthesis via de novo pathway in Prosthecochloris aestuarii (strain DSM 271 / SK 413)

Class: Pyrimidine metabolism

Sub-pathway: CTP from UDP
Step 2 of 2: CTP synthase, gene pyrG (Paes_0139), UniProt B4S3A5, EC 6.3.4.2
  UTP + L-glutamine + ATP + H2O = CTP + L-glutamate + ADP + phosphate + 2 H(+) [RHEA:26426]
  L-glutamine + H2O = L-glutamate + NH4(+) [RHEA:15889]
  UTP + NH4(+) + ATP = CTP + ADP + phosphate + 2 H(+) [RHEA:16597]
  Regulation: Allosterically activated by GTP, when glutamine is the substrate; GTP has no effect on the reaction when ammonia is the substrate. The allosteric effector GTP functions by stabilizing the protein conformation that binds the tetrahedral intermediate(s) formed during glutamine hydrolysis. Inhibited by the product CTP, via allosteric rather than competitive inhibition.
  Function: Catalyzes the ATP-dependent amination of UTP to CTP with either L-glutamine or ammonia as the source of nitrogen. Regulates intracellular CTP levels through interactions with the four ribonucleotide triphosphates.
  Evidence for the pathway: by sequence model
